# Guanine nucleotide-binding protein G(olf) subunit alpha (gene GNAL, UniProt P38405, HMDBP11510, locus 18p11.22-p11.21); also called Adenylate cyclase-stimulating G alpha protein, olfactory type

Organism: Homo sapiens
EC: 3.6.5.-
General function: Involved in signal transducer activity
Specific function: Guanine nucleotide-binding proteins (G proteins) are involved as modulators or transducers in various transmembrane signaling systems. G(olf) alpha mediates signal transduction within the olfactory neuroepithelium and the basal ganglia. May be involved in some aspect of visual transduction, and in mediating the effect of one or more hormones/neurotransmitters
Domains: G-alpha (PF00503)

## Associated metabolites
Guanosine triphosphate; Guanosine diphosphate; Guanosine monophosphate

## Gene Ontology
Function: guanyl nucleotide binding; guanyl ribonucleotide binding; gtp binding; purine nucleotide binding; signal transducer activity; molecular transducer activity; binding; nucleotide binding
Process: g-protein coupled receptor protein signaling pathway; cell surface receptor linked signaling pathway; signaling pathway; signaling; signal transduction; regulation of cellular process; regulation of biological process; biological regulation

## References
PMID 8243272